S-Adenosyl-L-methionine + [Myeline basic protein] L-arginine <=> S-Adenosyl-L-homocysteine + [Myeline basic protein] N(omega)-methyl-L-arginine
KEGG reaction R04719

[Equation]
S-Adenosyl-L-methionine + [Myeline basic protein] L-arginine <=> S-Adenosyl-L-homocysteine + [Myeline basic protein] N(omega)-methyl-L-arginine

[Compounds]
* S-Adenosyl-L-methionine (C00019, C15H22N6O5S)
* S-Adenosyl-L-homocysteine (C00021, C14H20N6O5S)
* [Myeline basic protein] L-arginine (C05207, C7H13N5O2R2)
* [Myeline basic protein] N(omega)-methyl-L-arginine (C05321, C8H15N5O2R2)

[Substrate-product pairs]
* S-Adenosyl-L-methionine / S-Adenosyl-L-homocysteine (RC00003)
* [Myeline basic protein] L-arginine / [Myeline basic protein] N(omega)-methyl-L-arginine (RC02120)

[Cross-references]
* RHEA: 48103
